MeCP1 complex 1

Organism: Homo sapiens

Subunits:
Chromodomain-helicase-DNA-binding protein 4 (CHD4, UniProt Q14839), EC 3.6.4.12. Component of the histone deacetylase NuRD complex which participates in the remodeling of chromatin by deacetylating histones.
Histone deacetylase 1 (HDAC1, UniProt Q13547), EC 3.5.1.98. Responsible for the deacetylation of lysine residues on the N-terminal part of the core histones (H2A, H2B, H3 and H4). Histone deacetylation gives a tag for epigenetic repression and plays an important role in transcriptional regulation, cell cycle progression and developmental events. Histone deacetylases act via the formation of large multiprotein complexes. Deacetylates SP proteins, SP1 and SP3, and regulates their function. Component of the BRG1-RB1-HDAC1 complex, which negatively regulates the CREST-mediated transcription in resting neurons. Upon calcium stimulation, HDAC1 is released from the complex and CREBBP is recruited, which facilitates transcriptional activation. Deacetylates TSHZ3 and regulates its transcriptional repressor activity. Deacetylates 'Lys-310' in RELA and thereby inhibits the transcriptional activity of NF-kappa-B. Deacetylates NR1D2 and abrogates the effect of KAT5-mediated relieving of NR1D2 transcription repression activity. Component of a RCOR/GFI/KDM1A/HDAC complex that suppresses, via histone deacetylase (HDAC) recruitment, a number of genes implicated in multilineage blood cell development. Involved in CIART-mediated transcriptional repression of the circadian transcriptional activator: CLOCK-ARNTL/BMAL1 heterodimer. Required for the transcriptional repression of circadian target genes, such as PER1, mediated by the large PER complex or CRY1 through histone deacetylation.
Histone deacetylase 2 (HDAC2, UniProt Q92769), EC 3.5.1.98. Forms transcriptional repressor complexes by associating with MAD, SIN3, YY1 and N-COR. Interacts in the late S-phase of DNA-replication with DNMT1 in the other transcriptional repressor complex composed of DNMT1, DMAP1, PCNA, CAF1. Deacetylates TSHZ3 and regulates its transcriptional repressor activity
Methyl-CpG-binding domain protein 2 (MBD2, UniProt Q9UBB5). Binds CpG islands in promoters where the DNA is methylated at position 5 of cytosine within CpG dinucleotides. Binds hemi-methylated DNA as well. Recruits histone deacetylases and DNA methyltransferases. Acts as transcriptional repressor and plays a role in gene silencing. Isoform 1 may enhance the activation of some unmethylated cAMP-responsive promoters. Reports about DNA demethylase activity of isoform 2 are contradictory
Methyl-CpG-binding domain protein 3 (MBD3, UniProt O95983). Acts as transcriptional repressor and plays a role in gene silencing. Does not bind to DNA by itself (PubMed:12124384). Binds to DNA with a preference for sites containing methylated CpG dinucleotides (in vitro). Binds to a lesser degree DNA containing unmethylated CpG dinucleotides (PubMed:24307175). Recruits histone deacetylases and DNA methyltransferases.
Metastasis-associated protein MTA2 (MTA2, UniProt O94776). May be involved in the regulation of gene expression as repressor and activator. The repression might be related to covalent modification of histone proteins.
Histone-binding protein RBBP4 (RBBP4, UniProt Q09028). Core histone-binding subunit that may target chromatin assembly factors, chromatin remodeling factors and histone deacetylases to their histone substrates in a manner that is regulated by nucleosomal DNA. Component of several complexes which regulate chromatin metabolism. These include the chromatin assembly factor 1 (CAF-1) complex, which is required for chromatin assembly following DNA replication and DNA repair; the core histone deacetylase (HDAC) complex, which promotes histone deacetylation and consequent transcriptional repression; the nucleosome remodeling and histone deacetylase complex (the NuRD complex), which promotes transcriptional repression by histone deacetylation and nucleosome remodeling; the PRC2/EED-EZH2 complex, which promotes repression of homeotic genes during development; and the NURF (nucleosome remodeling factor) complex.
Histone-binding protein RBBP7 (RBBP7, UniProt Q16576). Core histone-binding subunit that may target chromatin remodeling factors, histone acetyltransferases and histone deacetylases to their histone substrates in a manner that is regulated by nucleosomal DNA. Component of several complexes which regulate chromatin metabolism. These include the type B histone acetyltransferase (HAT) complex, which is required for chromatin assembly following DNA replication; the core histone deacetylase (HDAC) complex, which promotes histone deacetylation and consequent transcriptional repression; the nucleosome remodeling and histone deacetylase complex (the NuRD complex), which promotes transcriptional repression by histone deacetylation and nucleosome remodeling; and the PRC2/EED-EZH2 complex, which promotes repression of homeotic genes during development; and the NURF (nucleosome remodeling factor) complex.